Organism: Homo sapiens

Complexes listed under this subunit:
1. [this subunit] x2 [PDB; PDB:9n0x]

Subunit: PTDSS2